Organism: Arabidopsis thaliana
Source: AraCyc PMN 17

Reactions in order:
1. 5-hydroxy-CTP + H2O => 5-hydroxy-CMP + pyrophosphate + H+ (EC 3.6.1)
   no enzyme is linked to this step in the database
2. dUTP + H2O => H+ + dUMP + pyrophosphate (EC 3.6.1.23, 3.6.1.9)
   no enzyme is linked to this step in the database
3. dCTP + H2O => H+ + dCMP + pyrophosphate (EC 3.6.1.9, 3.6.1.12, 3.6.1.65)
   enzyme: nucleotide diphosphatase, encoded by AT3G25400

Genes (7): AT3G25400, AT4G29700, AT4G29690, AT4G29680, AT4G29710, AT2G22530, DUT1

This is the pathway pyrimidine deoxyribonucleotides dephosphorylation

Identifier: PWY-7206
Pathway class: Pyrimidine Deoxyribonucleoside Degradation; Metabolic Clusters
References: PMID 15740738, 8646528, 19220460, 12509230, 14750949

Summary:
Supporting evidence for this pathway in Arabidopsis thaliana col: This pathway is on the list of Accept-If-Predicted Pathways (AIPP) generated for the COMET project, which includes pathways that are present widely throughout the plant kingdom. The AIPP list contains pathways that are automatically accepted if they are predicted for any plant species database. However, AIPP pathways are not automatically imported into databases if they are not predicted by the Pathologic program. Summary from MetaCyc: In addtion to their major role as precursors of DNA and RNA synthesis, nucleotides play various additional roles, such as signal transmitters, molecular switches, coenzymes and carriers of energy. for example, the pyrimidine ribonucleoside triphosphates CTP and UTP are utilized to form active intermediates in the biosynthesis of phospholipids and polysaccharides, respectively. Nucleotides are susceptible to various chemical modifications caused by endogenous reactive molecules such as reactive oxygen species, chemicals and ionizing irradiation. The incoporation of modified deoxynucleotides into DNA is hazardous and often leads to cell death. Nucleoside triphosphate diphosphatases (NTPases) are enzymes that hydrolyze the α-β phosphodiester bond of nucleoside triphosphates (NTPs). The hydrolysis of this bond, often followed by hydrolysis of the released diphosphate, is a highly exergonic reaction that is often used in cell metabolism to ensure irreversibility of a particular reaction or a pathway. The action of NTPases is often used for the removal of non-canonical nucleotide triphosphates to prevent their incorporation into DNA or RNA or the degradation of a damaged nucleotide [PMID 15740738]. This collection of reactions includes three cases that are dedicated to the hydrolysis of pyrimidine deoxyribonucleoside triphosphates. The deoxynucleotide dUTP is not a building block of DNA, and its incorporation in DNA is hazardous. The enzyme dUTP diphosphatase (dUTPase) catalyzes the hydrolysis of dUTP to dUMP and diphosphate, acting to ensure chromosomal integrity by reducing the effective ratio of dUTP/dTTP [PMID 8646528]. The enzyme dCTP diphosphatase has the highest activity with modified dCTP molecules such as 5-iodo-dCTP and 5-methyl-dCTP [PMID 19220460]. It has been suggested that despite its activity with dCTP, its in vivo substrates are modified analogs, and its role is the prevention of the incorporation of these analongs into DNA [PMID 19220460]. The enzyme 5-hydroxy-CTP diphosphatase, encoded in Escherichia coli by the G6954 gene, shows high specificity for hydrolysis of oxidized pyrimidine (deoxy)nucleoside triphosphates and is therefore expected to function in DNA damage avoidance [PMID 11053429, 11676470]. Its preferred substrate appears to be 5-hydroxy-CTP [PMID 12509230]. A nudG deletion strain exhibits a 2-3-fold elevated rate of hydrogen peroxide-induced mutations [PMID 14750949].
